Reaction: ADP-alpha-D-glucose + Protein = alpha-D-Glucosyl-protein + ADP
Not balanced or not checked.
Compounds:
- ADP-alpha-D-glucose (MNXM1105977; chebi:57498), C16H23N5O15P2, charge -2, SMILES NC1=NC=NC2=C1N=CN2[C@@H]1O[C@H](COP(=O)([O-])OP(=O)([O-])O[C@H]2O[C@H](CO)[C@@H](O)[C@H](O)[C@H]2O)[C@@H](O)[C@H]1O
- Protein (MNXM733324; seedM:cpd11463)
- alpha-D-Glucosyl-protein (MNXM16900; keggC:C01140), C6H11O6*, charge 0, SMILES [*]O[C@H]1O[C@H](CO)[C@@H](O)[C@H](O)[C@H]1O
- ADP (MNXM40333; chebi:456216), C10H12N5O10P2, charge -3, SMILES NC1=NC=NC2=C1N=CN2[C@@H]1O[C@H](COP(=O)([O-])OP(=O)([O-])[O-])[C@@H](O)[C@H]1O

The same reaction in each source database:
- ModelSEED: ADPglucose + Protein = ADP + alpha-D-Glucosyl-protein

Names: ADPglucose:protein 4-alpha-D-glucosyltransferase; R02420; alpha-1,4-glucan-protein synthase (ADP-forming)
EC numbers: 2.4.1.113 (alpha-1,4-glucan-protein synthase (ADP-forming))
Source identifiers: ModelSEED rxn06164
MetaNetX MNXR147655
